Methamphetamine
Danio rerio, Comparative Toxicogenomics Database, MeSH D008694

Effects on cell and tissue processes:
- Methamphetamine results in decreased chemosensory behavior (PMID 29499247)
- Methamphetamine results in decreased positive regulation of locomotion involved in locomotory behavior (PMID 29499247)
